Nitrates
organism not stated, Comparative Toxicogenomics Database, MeSH D009566

Interactions in context:
- CAT inhibits the reaction [Lipopolysaccharides results in increased abundance of Nitrates] (PMID 15612528)
- Morphine inhibits the reaction [OXT protein results in increased abundance of Nitrates] (PMID 9151298)
- Naloxone inhibits the reaction [Morphine inhibits the reaction [OXT protein results in increased abundance of Nitrates]] (PMID 9151298)
- OXT protein affects the abundance of Nitrates (PMID 9874809)
- OXT protein results in increased abundance of Nitrates (PMID 9151298)

Effects on cell and tissue processes:
- Nitrates results in increased vasodilation, in Veins (PMID 7058000)
